Relations of Homo sapiens COX7B2 in Comparative Toxicogenomics Database, through Pathway Commons
This database curates links between chemicals and genes. Its gene-to-gene pairs are inferred by rule, often only because both genes are linked to the same chemical, so the cited papers may not show a direct effect.

COX7B2 is affected by CGP 52608 [PMID 28238834]; benzo[a]pyrene [PMID 22316170, 27901495]; bisphenol A [PMID 31715268]; calcitriol [PMID 21592394]; testosterone [PMID 21592394]; valproic acid [PMID 29154799].
COX7B2 is in a complex with RORA.